# LBA1638 regulon

Organism: Lactobacillus johnsonii NCC 533
Source: RegPrecise 3
Regulator type: Transcription factor
Regulation mode: repressor
Size: 2 genes in 1 operons
Method: comparative genomics reconstruction; positions are relative to the first gene's start codon

Regulated operons:
- LBA1638-ydgH. Site: TGTAGATTGTTTTCTACA at -65 (score 5.9). Genes: LBA1638 (LJ0666): Predicted transcriptional regulator, TetR family; ydgH (LJ0667): Predicted drug exporter protein, RND superfamily.

Biological process: Transport
Regulator family: TetR
Regulator locus tag: LJ0666
Regulog: LBA1638 - Lactobacillaceae
